CSA complex

Organism: Homo sapiens

Subunits:
COP9 signalosome complex subunit 2 (COPS2, UniProt P61201). Essential component of the COP9 signalosome complex (CSN), a complex involved in various cellular and developmental processes. The CSN complex is an essential regulator of the ubiquitin (Ubl) conjugation pathway by mediating the deneddylation of the cullin subunits of SCF-type E3 ligase complexes, leading to decrease the Ubl ligase activity of SCF-type complexes such as SCF, CSA or DDB2. The complex is also involved in phosphorylation of p53/TP53, c-jun/JUN, IkappaBalpha/NFKBIA, ITPK1 and IRF8/ICSBP, possibly via its association with CK2 and PKD kinases. CSN-dependent phosphorylation of TP53 and JUN promotes and protects degradation by the Ubl system, respectively. Involved in early stage of neuronal differentiation via its interaction with NIF3L1.
COP9 signalosome complex subunit 3 (COPS3, UniProt Q9UNS2). Component of the COP9 signalosome complex (CSN), a complex involved in various cellular and developmental processes. The CSN complex is an essential regulator of the ubiquitin (Ubl) conjugation pathway by mediating the deneddylation of the cullin subunits of SCF-type E3 ligase complexes, leading to decrease the Ubl ligase activity of SCF-type complexes such as SCF, CSA or DDB2. The complex is also involved in phosphorylation of p53/TP53, c-jun/JUN, IkappaBalpha/NFKBIA, ITPK1 and IRF8/ICSBP, possibly via its association with CK2 and PKD kinases. CSN-dependent phosphorylation of TP53 and JUN promotes and protects degradation by the Ubl system, respectively.
COP9 signalosome complex subunit 4 (COPS4, UniProt Q9BT78). Component of the COP9 signalosome complex (CSN), a complex involved in various cellular and developmental processes. The CSN complex is an essential regulator of the ubiquitin (Ubl) conjugation pathway by mediating the deneddylation of the cullin subunits of SCF-type E3 ligase complexes, leading to decrease the Ubl ligase activity of SCF-type complexes such as SCF, CSA or DDB2. Also involved in the deneddylation of non-cullin subunits such as STON2. The complex is also involved in phosphorylation of p53/TP53, c-jun/JUN, IkappaBalpha/NFKBIA, ITPK1, IRF8/ICSBP and SNAPIN, possibly via its association with CK2 and PKD kinases. CSN-dependent phosphorylation of TP53 and JUN promotes and protects degradation by the Ubl system, respectively.
COP9 signalosome complex subunit 5 (COPS5, UniProt Q92905), EC 3.4.-.-. Probable protease subunit of the COP9 signalosome complex (CSN), a complex involved in various cellular and developmental processes. The CSN complex is an essential regulator of the ubiquitin (Ubl) conjugation pathway by mediating the deneddylation of the cullin subunits of the SCF-type E3 ligase complexes, leading to decrease the Ubl ligase activity of SCF-type complexes such as SCF, CSA or DDB2. The complex is also involved in phosphorylation of p53/TP53, c-jun/JUN, IkappaBalpha/NFKBIA, ITPK1 and IRF8, possibly via its association with CK2 and PKD kinases. CSN-dependent phosphorylation of TP53 and JUN promotes and protects degradation by the Ubl system, respectively. In the complex, it probably acts as the catalytic center that mediates the cleavage of Nedd8 from cullins. It however has no metalloprotease activity by itself and requires the other subunits of the CSN complex. Interacts directly with a large number of proteins that are regulated by the CSN complex, confirming a key role in the complex. Promotes the proteasomal degradation of BRSK2.
COP9 signalosome complex subunit 6 (COPS6, UniProt Q7L5N1). Component of the COP9 signalosome complex (CSN), a complex involved in various cellular and developmental processes. The CSN complex is an essential regulator of the ubiquitin (Ubl) conjugation pathway by mediating the deneddylation of the cullin subunits of SCF-type E3 ligase complexes, leading to decrease the Ubl ligase activity of SCF-type complexes such as SCF, CSA or DDB2. The complex is also involved in phosphorylation of p53/TP53, c-jun/JUN, IkappaBalpha/NFKBIA, ITPK1 and IRF8, possibly via its association with CK2 and PKD kinases. CSN-dependent phosphorylation of TP53 and JUN promotes and protects degradation by the Ubl system, respectively. Has some glucocorticoid receptor-responsive activity. Stabilizes RFWD2/COP1 through reducing RFWD2 auto-ubiquitination and decelerating RFWD2 turnover rate, hence regulates the ubiquitination of RFWD2 targets.
COP9 signalosome complex subunit 8 (COPS8, UniProt Q99627). Component of the COP9 signalosome complex (CSN), a complex involved in various cellular and developmental processes. The CSN complex is an essential regulator of the ubiquitin (Ubl) conjugation pathway by mediating the deneddylation of the cullin subunits of SCF-type E3 ligase complexes, leading to decrease the Ubl ligase activity of SCF-type complexes such as SCF, CSA or DDB2. The complex is also involved in phosphorylation of p53/TP53, c-jun/JUN, IkappaBalpha/NFKBIA, ITPK1 and IRF8/ICSBP, possibly via its association with CK2 and PKD kinases. CSN-dependent phosphorylation of TP53 and JUN promotes and protects degradation by the Ubl system, respectively.
Cullin-4A (CUL4A, UniProt Q13619). Core component of multiple cullin-RING-based E3 ubiquitin-protein ligase complexes which mediate the ubiquitination of target proteins. As a scaffold protein may contribute to catalysis through positioning of the substrate and the ubiquitin-conjugating enzyme. The E3 ubiquitin-protein ligase activity of the complex is dependent on the neddylation of the cullin subunit and is inhibited by the association of the deneddylated cullin subunit with TIP120A/CAND1. The functional specificity of the E3 ubiquitin-protein ligase complex depends on the variable substrate recognition component. DCX(DET1-COP1) directs ubiquitination of JUN. DCX(DDB2) directs ubiquitination of XPC. DCX(DDB2) ubiquitinates histones H3-H4 and is required for efficient histone deposition during replication-coupled (H3.1) and replication-independent (H3.3) nucleosome assembly, probably by facilitating the transfer of H3 from ASF1A/ASF1B to other chaperones involved in histone deposition. DCX(DTL) plays a role in PCNA-dependent polyubiquitination of CDT1 and MDM2-dependent ubiquitination of TP53 in response to radiation-induced DNA damage and during DNA replication. In association with DDB1 and SKP2 probably is involved in ubiquitination of CDKN1B/p27kip. Is involved in ubiquitination of HOXA9. DCX(DTL) directs autoubiquitination of DTL.
DNA damage-binding protein 1 (DDB1, UniProt Q16531). Required for DNA repair. Binds to DDB2 to form the UV- damaged DNA-binding protein complex (the UV-DDB complex). The UV- DDB complex may recognize UV-induced DNA damage and recruit proteins of the nucleotide excision repair pathway (the NER pathway) to initiate DNA repair. The UV-DDB complex preferentially binds to cyclobutane pyrimidine dimers (CPD), 6-4 photoproducts (6-4 PP), apurinic sites and short mismatches. Also appears to function as a component of numerous distinct DCX (DDB1-CUL4-X-box) E3 ubiquitin-protein ligase complexes which mediate the ubiquitination and subsequent proteasomal degradation of target proteins. The functional specificity of the DCX E3 ubiquitin- protein ligase complex is determined by the variable substrate recognition component recruited by DDB1. DCX(DDB2) (also known as DDB1-CUL4-ROC1, CUL4-DDB-ROC1 and CUL4-DDB-RBX1) may ubiquitinate histone H2A, histone H3 and histone H4 at sites of UV-induced DNA damage. The ubiquitination of histones may facilitate their removal from the nucleosome and promote subsequent DNA repair. DCX(DDB2) also ubiquitinates XPC, which may enhance DNA-binding by XPC and promote NER. DCX(DTL) plays a role in PCNA-dependent polyubiquitination of CDT1 and MDM2-dependent ubiquitination of TP53 in response to radiation-induced DNA damage and during DNA replication. DCX(ERCC8) (the CSA complex) plays a role in transcription-coupled repair (TCR). May also play a role in ubiquitination of CDKN1B/p27kip when associated with CUL4 and SKP2
DNA excision repair protein ERCC-8 (ERCC8, UniProt Q13216). Substrate-recognition component of the CSA complex, a DCX (DDB1-CUL4-X-box) E3 ubiquitin-protein ligase complex, involved in transcription-coupled nucleotide excision repair. The CSA complex (DCX(ERCC8) complex) promotes the ubiquitination and subsequent proteasomal degradation of ERCC6 in a UV-dependent manner; ERCC6 degradation is essential for the recovery of RNA synthesis after transcription-coupled repair. It is required for the recruitment of XAB2, HMGN1 and TCEA1/TFIIS to a transcription-coupled repair complex which removes RNA polymerase II-blocking lesions from the transcribed strand of active genes.
COP9 signalosome complex subunit 1 (GPS1, UniProt Q13098). Essential component of the COP9 signalosome complex (CSN), a complex involved in various cellular and developmental processes. The CSN complex is an essential regulator of the ubiquitin (Ubl) conjugation pathway by mediating the deneddylation of the cullin subunits of SCF-type E3 ligase complexes, leading to decrease the Ubl ligase activity of SCF-type complexes such as SCF, CSA or DDB2. The complex is also involved in phosphorylation of p53/TP53, c-jun/JUN, IkappaBalpha/NFKBIA, ITPK1 and IRF8/ICSBP, possibly via its association with CK2 and PKD kinases. CSN-dependent phosphorylation of TP53 and JUN promotes and protects degradation by the Ubl system, respectively. Suppresses G-protein- and mitogen-activated protein kinase-mediated signal transduction.
E3 ubiquitin-protein ligase RBX1 (RBX1, UniProt P62877), EC 6.3.2.-. E3 ubiquitin ligase component of multiple cullin-RING-based E3 ubiquitin-protein ligase complexes which mediate the ubiquitination and subsequent proteasomal degradation of target proteins, including proteins involved in cell cycle progression, signal transduction, transcription and transcription-coupled nucleotide excision repair. The functional specificity of the E3 ubiquitin-protein ligase complexes depends on the variable substrate recognition components. As a component of the CSA complex promotes the ubiquitination of ERCC6 resulting in proteasomal degradation. Through the RING-type zinc finger, seems to recruit the E2 ubiquitination enzyme, like CDC34, to the complex and brings it into close proximity to the substrate. Probably also stimulates CDC34 autoubiquitination. May be required for histone H3 and histone H4 ubiquitination in response to ultraviolet and for subsequent DNA repair. Promotes the neddylation of CUL1, CUL2, CUL4 and CUL4 via its interaction with UBE2M. Involved in the ubiquitination of KEAP1, ENC1 and KLHL41. In concert with ATF2 and CUL3, promotes degradation of KAT5 thereby attenuating its ability to acetylate and activate ATM.